RPL28P5 (Homo sapiens): relations recorded in Comparative Toxicogenomics Database

RPL28P5 is affected by chloropicrin [PMID 26352163]; tunicamycin [PMID 29453283].